DUMP biosynthesis in Campylobacter hominis (strain ATCC BAA-381 / DSM 21671 / CCUG 45161 / LMG 19568 / NCTC 13146 / CH001A)

Class: Pyrimidine metabolism

Sub-pathway: dUMP from dCTP (dUTP route)
Step 1 of 2: dCTP deaminase, gene dcd (CHAB381_1552), UniProt A7I3J2, EC 3.5.4.13
  dCTP + H2O + H(+) = dUTP + NH4(+) [RHEA:22680]
  Function: Catalyzes the deamination of dCTP to dUTP.
  Evidence for the pathway: by sequence model
